Cct3: innate immunity interactions
Curated in InnateDB. Organism: Mus musculus.

Eed physically associates with Cct3 (physical association). coimmunoprecipitation, stem cell, embryo, PMID 24457600